Tricarboxylic acid cycle in Photobacterium profundum (strain SS9)

Class: Carbohydrate metabolism

Sub-pathway: succinate from succinyl-CoA (ligase route)
Step 1 of 1: Succinate--CoA ligase [ADP-forming] subunit beta, gene sucC (PBPRA1050), UniProt Q6LTB5, EC 6.2.1.5
  succinyl-CoA + ADP + phosphate => succinate + ATP + CoA [RHEA:17661]
  succinyl-CoA + GDP + phosphate => GTP + succinate + CoA [RHEA:22120]
  Cofactors: Mg(2+)
  Function: Succinyl-CoA synthetase functions in the citric acid cycle (TCA), coupling the hydrolysis of succinyl-CoA to the synthesis of either ATP or GTP and thus represents the only step of substrate-level phosphorylation in the TCA. The beta subunit provides nucleotide specificity of the enzyme and binds the substrate succinate, while the binding sites for coenzyme A and phosphate are found in the alpha subunit.
  Evidence for the pathway: by sequence model
